AT4G22840, putative sodium/metabolite cotransporter BASS6 (Arabidopsis thaliana)
============================================================

Lipid-related gene in the LIPID MAPS Proteome Database (LMP011052). Gene ID 828383. UniProt Q8VYY4.

Synonyms: F7H19.20
Alternate names: putative sodium/metabolite cotransporter BASS6
Function: May function as sodium-coupled metabolite transporter across the chloroplast envelope. {ECO:0000250}.
Similarity: Belongs to the bile acid:sodium symporter (BASS) (TC 2.A.28) family. {ECO:0000305}.
Subcellular Location: Membrane {ECO:0000305 PubMed:19542295}; Multi-pass membrane protein {ECO:0000305 PubMed:19542295}. Plastid, chloroplast envelope {ECO:0000305 PubMed:19542295}.
Reactome pathways: SLC-mediated transmembrane transport; Transmembrane transport of small molecules; Transport of glucose and other sugars, bile salts and organic acids, metal ions and amine compounds
GO function: bile acid:sodium symporter activity (IEA)
GO component: chloroplast envelope (IDA); integral component of membrane (IEA)
Domains: Bile acid:sodium symporter/arsenical resistance protein Acr3